MNXR203559: reaction in the MetaNetX namespace

Reaction: CO2 + S-[(2R)-succino]-(hydroxyimino)ethanethiol + H2O = O2 + S-[(2R)-succino]-L-cysteine
Mass and charge balanced.

The same reaction in each source database:
- Rhea 82383: S-[(2R)-succino]-L-cysteine + O2 = S-[(2R)-succino]-(hydroxyimino)ethanethiol + CO2 + H2O
